# BASC (Ab 80) complex (BRCA1-associated genome surveillance complex)

Organism: Homo sapiens
Source: CORUM
Purification: anti tag coimmunoprecipitation
Reference: PMID 10783165

For isolation of the BASC complex (Ab 80), polyclonal antibodies against GST-BRCA1 1021-1552 were used.

Subunits (8):
- RFC4 (replication factor C subunit 4): Replication factor C subunit 4
- MSH6 (mutS homolog 6): DNA mismatch repair protein Msh6
- RFC2 (replication factor C subunit 2): Replication factor C subunit 2
- BLM (BLM RecQ like helicase): RecQ-like DNA helicase BLM
- MSH2 (mutS homolog 2): DNA mismatch repair protein Msh2
- RFC1 (replication factor C subunit 1): Replication factor C subunit 1
- MLH1 (mutL homolog 1): DNA mismatch repair protein Mlh1
- BRCA1 (BRCA1 DNA repair associated): Breast cancer type 1 susceptibility protein

Functions: nucleus; DNA repair; DNA damage response
Disease: BRCA1 is involved in breast cancer.
